Candidate Homo sapiens genes, from OCR of the figure and alias matching: KEAP1, CUL3, MAF

Caption: Activation of NRF2 signaling pathway by 4-HNE. 4-HNE adduction of KEAP1 at Cys513 and Cys518 disrupts the binding of NRF2 to KEAP1 and subsequent proteasomal degradation of NRF2. Instead, accumulated cytoplasmatic NRF2 translocates to the nucleus, initiating the expression of more than 200 genes containing the ARE in their promoter, such as TrxR1. Other cysteine residues in KEAP1, such as Cys151, Cys288, Cys226, and Cys368, have also been suggested to be involved in the activation of the NRF2 signaling pathway. Abbreviations: 4-HNE: 4-hydroxynonenal, ARE: antioxidant response element, BTB: Broad complex, Tramtrack, and Bric-a-Brac domain of KEAP1, Cul3: Cullin 3 E3 ubiquitin ligase, Cys: cysteine, DLG: motif of the Neh2 domain of the NRF2 responsible for direct interaction with KEAP1, ETGE: motif of the Neh2 domain of the NRF2 responsible for direct interaction with KEAP1, KEAP1: kelch-like ECH-associated protein 1, KELCH: Kelch domain of KEAP1, Maf: small Maf proteins, NRF2: nuclear factor erythroid 2-like 2, TrxR1: thioredoxin reductase 1, Ub: ubiquitin.
Paper: The 4-Hydroxynonenal–Protein Adducts and Their Biological Relevance: Are Some Proteins Preferred Targets?. Lidija Milkovic, et al. Antioxidants (Basel). 2023 Apr;12(4). PMC10135105, F3
Pathway figure: Activation of NRF2 signaling pathway by 4-HNE
